MNXR191919: reaction in the MetaNetX namespace

Reaction: mycobacterial arabinogalactan containing linear arabinofuran (MNXM12299) + 27 trans,octa-cis-decaprenyl phosphate (MNXM1371455) = (Araf)3(Galf)30-Rha-GlcNAc-P-P-C50 (MNXM1366192) + 27 trans,octa-cis-decaprenylphospho-beta-D-arabinofuranose (MNXM1372587)
Not balanced or not checked.
Compounds:
- mycobacterial arabinogalactan containing linear arabinofuran (MNXM12299; seedM:cpd23216), C514H835NO382P2, charge -2, SMILES C/C=C(/C)CC/C=C(/C)CC/C=C(/C)CC/C=C(/C)CC/C=C(/C)CC/C=C(/C)CC/C=C(/C)CC/C=C(/C)CC/C=C(\C)CC/C=C(\C)COP(=O)([O-])OP(=O)([O-])O[C@@H]1O[C@H](CO)[C@@H](O[C@@H]2O[C@@H](C)[C@H](O[C@@H]3OC([C@@H](CO)O[C@@H]4OC([C@H](O)CO[C@@H]5OC([C@@H](CO)O[C@@H]6OC([C@@H](CO[C@@H]7OC([C@@H](CO)O[C@@H]8OC([C@@H](CO[C@@H]9OC([C@@H](CO)O[C@@H]%10OC([C@@H](CO[C@@H]%11OC([C@@H](CO)O[C@@H]%12OC([C@H](O)CO[C@@H]%13OC([C@@H](CO)OC%14OC([C@H](O)CO[C@@H]%15OC([C@@H](CO)O[C@@H]%16OC([C@H](O)CO[C@@H]%17OC([C@@H](CO)O[C@@H]%18OC([C@H](O)CO[C@@H]%19OC([C@@H](CO)O[C@@H]%20OC([C@H](O)CO[C@@H]%21OC([C@H](CO)O[C@@H]%22OC([C@H](O)CO[C@@H]%23OC([C@@H](CO)O[C@@H]%24OC([C@H](O)CO[C@@H]%25OC([C@@H](CO)O[C@@H]%26OC([C@H](O)CO[C@@H]%27OC([C@@H](CO)O[C@@H]%28OC([C@H](O)CO[C@@H]%29OC([C@@H](CO)O[C@@H]%30OC([C@H](O)CO[C@@H]%31OC([C@@H](CO)O[C@@H]%32OC([C@H](O)CO)[C@H](O)[C@H]%32O)[C@H](O)[C@H]%31O)[C@H](O)[C@H]%30O)[C@H](O)[C@H]%29O)[C@H](O)[C@H]%28O)[C@H](O)[C@H]%27O)[C@H](O)[C@H]%26O)[C@H](O)[C@H]%25O)[C@H](O)[C@H]%24O)[C@H](O)[C@H]%23O)[C@H](O)[C@H]%22O)[C@H](O)[C@H]%21O)[C@H](O)[C@H]%20O)[C@H](O)[C@H]%19O)[C@H](O)[C@H]%18O)[C@H](O)[C@H]%17O)[C@H](O)[C@H]%16O)[C@H](O)[C@H]%15O)[C@H](O)C%14=O)[C@H](O)[C@H]%13O)[C@H](O)[C@H]%12O)[C@H](O)[C@H]%11O)OC%11O[C@H](COC%12O[C@H](COC%13O[C@H](COC%14O[C@H](COC%15O[C@H](COC%16O[C@H](COC%17O[C@H](COC%18O[C@H](COC%19O[C@H](COC%20O[C@H](COC%21O[C@H](COC%22O[C@H](COC%23O[C@H](COC%24O[C@H](COC%25O[C@H](COC%26O[C@H](COC%27O[C@H](COC%28O[C@H](CO)[C@@H](O)[C@@H]%28O)[C@@H](O)[C@@H]%27O)[C@@H](O)[C@@H]%26O)[C@@H](O)[C@@H]%25O)[C@@H](O)[C@@H]%24O)[C@@H](O)[C@@H]%23O)[C@@H](O)[C@@H]%22O)[C@@H](O)[C@@H]%21O)[C@@H](O)[C@@H]%20O)[C@@H](O)[C@@H]%19O)[C@@H](O)[C@@H]%18O)[C@@H](O)[C@@H]%17O)[C@@H](O)[C@@H]%16O)[C@@H](O)[C@@H]%15O)[C@@H](O)[C@@H]%14O)[C@@H](O)[C@@H]%13O)[C@@H](O)[C@@H]%12O)[C@@H](O)[C@@H]%11O)[C@H](O)[C@H]%10O)[C@H](O)[C@H]9O)OC9O[C@H](COC%10O[C@H](COC%11O[C@H](COC%12O[C@H](COC%13O[C@H](COC%14O[C@H](COC%15O[C@H](COC%16O[C@H](COC%17O[C@H](COC%18O[C@H](COC%19O[C@H](COC%20O[C@H](COC%21O[C@H](COC%22O[C@H](COC%23O[C@H](COC%24O[C@H](COC%25O[C@H](COC%26O[C@H](CO)[C@@H](O)[C@@H]%26O)[C@@H](O)[C@@H]%25O)[C@@H](O)[C@@H]%24O)[C@@H](O)[C@@H]%23O)[C@@H](O)[C@@H]%22O)[C@@H](O)[C@@H]%21O)[C@@H](O)[C@@H]%20O)[C@@H](O)[C@@H]%19O)[C@@H](O)[C@@H]%18O)[C@@H](O)[C@@H]%17O)[C@@H](O)[C@@H]%16O)[C@@H](O)[C@@H]%15O)[C@@H](O)[C@@H]%14O)[C@@H](O)[C@@H]%13O)[C@@H](O)[C@@H]%12O)[C@@H](O)[C@@H]%11O)[C@@H](O)[C@@H]%10O)[C@@H](O)[C@@H]9O)[C@H](O)[C@H]8O)[C@H](O)[C@H]7O)OC7O[C@H](COC8O[C@H](COC9O[C@H](COC%10O[C@H](COC%11O[C@H](COC%12O[C@H](COC%13O[C@H](COC%14O[C@H](COC%15O[C@H](COC%16O[C@H](COC%17O[C@H](COC%18O[C@H](COC%19O[C@H](COC%20O[C@H](COC%21O[C@H](COC%22O[C@H](COC%23O[C@H](COC%24O[C@H](CO)[C@@H](O)[C@@H]%24O)[C@@H](O)[C@@H]%23O)[C@@H](O)[C@@H]%22O)[C@@H](O)[C@@H]%21O)[C@@H](O)[C@@H]%20O)[C@@H](O)[C@@H]%19O)[C@@H](O)[C@@H]%18O)[C@@H](O)[C@@H]%17O)[C@@H](O)[C@@H]%16O)[C@@H](O)[C@@H]%15O)[C@@H](O)[C@@H]%14O)[C@@H](O)[C@@H]%13O)[C@@H](O)[C@@H]%12O)[C@@H](O)[C@@H]%11O)[C@@H](O)[C@@H]%10O)[C@@H](O)[C@@H]9O)[C@@H](O)[C@@H]8O)[C@@H](O)[C@@H]7O)[C@H](O)[C@H]6O)[C@H](O)[C@H]5O)[C@H](O)[C@H]4O)[C@H](O)[C@H]3O)[C@@H](O)[C@H]2O)[C@H](O)[C@H]1NC(C)=O
- trans,octa-cis-decaprenyl phosphate (MNXM1371455; chebi:65079), C50H81O4P, charge -2, SMILES CC(C)=CCC/C(C)=C/CC/C(C)=C\CC/C(C)=C\CC/C(C)=C\CC/C(C)=C\CC/C(C)=C\CC/C(C)=C\CC/C(C)=C\CC/C(C)=C\COP(=O)([O-])[O-]
- (Araf)3(Galf)30-Rha-GlcNAc-P-P-C50 (MNXM1366192; metacycM:CPD-12060), C259H426NO178P2, charge -3, SMILES C/C=C(/C)CC/C=C(/C)CC/C=C(/C)CC/C=C(/C)CC/C=C(/C)CC/C=C(/C)CC/C=C(/C)CC/C=C(/C)CC/C=C(\C)CC/C=C(\C)COP(=O)([O-])OP(=O)(O)O[C@@H]1O[C@H](CO)[C@@H](O[C@@H]2O[C@@H](C)[C@H](O[C@@H]3OC([C@@H](CO)O[C@@H]4OC([C@H](O)CO[C@@H]5OC([C@@H](CO)O[C@@H]6OC([C@@H](CO[C@@H]7OC([C@@H](CO)O[C@@H]8OC([C@@H](CO[C@@H]9OC([C@@H](CO)O[C@@H]%10OC([C@@H](CO[C@@H]%11OC([C@@H](CO)O[C@@H]%12OC([C@H](O)CO[C@@H]%13OC([C@@H](CO)OC%14=C([O-])[C@@H](O)C([C@H](O)CO[C@@H]%15OC([C@@H](CO)O[C@@H]%16OC([C@H](O)CO[C@@H]%17OC([C@@H](CO)O[C@@H]%18OC([C@H](O)CO[C@@H]%19OC([C@@H](CO)O[C@@H]%20OC([C@H](O)CO[C@@H]%21OC([C@@H](CO)O[C@@H]%22OC([C@H](O)CO[C@@H]%23OC([C@@H](CO)O[C@@H]%24OC([C@H](O)CO[C@@H]%25OC([C@@H](CO)O[C@@H]%26OC([C@H](O)CO[C@@H]%27OC([C@@H](CO)O[C@@H]%28OC([C@H](O)CO[C@@H]%29OC([C@@H](CO)O[C@@H]%30OC([C@H](O)CO[C@@H]%31OC([C@@H](CO)O[C@@H]%32OC([C@H](O)CO)[C@H](O)[C@H]%32O)[C@H](O)[C@H]%31O)[C@H](O)[C@H]%30O)[C@H](O)[C@H]%29O)[C@H](O)[C@H]%28O)[C@H](O)[C@H]%27O)[C@H](O)[C@H]%26O)[C@H](O)[C@H]%25O)[C@H](O)[C@H]%24O)[C@H](O)[C@H]%23O)[C@H](O)[C@H]%22O)[C@H](O)[C@H]%21O)[C@H](O)[C@H]%20O)[C@H](O)[C@H]%19O)[C@H](O)[C@H]%18O)[C@H](O)[C@H]%17O)[C@H](O)[C@H]%16O)[C@H](O)[C@H]%15O)O%14)[C@H](O)[C@H]%13O)[C@H](O)[C@H]%12O)[C@H](O)[C@H]%11O)OC%11O[C@H](CO)[C@@H](O)[C@@H]%11O)[C@H](O)[C@H]%10O)[C@H](O)[C@H]9O)OC9O[C@H](CO)[C@@H](O)[C@@H]9O)[C@H](O)[C@H]8O)[C@H](O)[C@H]7O)OC7O[C@H](CO)[C@@H](O)[C@@H]7O)[C@H](O)[C@H]6O)[C@H](O)[C@H]5O)[C@H](O)[C@H]4O)[C@H](O)[C@H]3O)[C@@H](O)[C@H]2O)[C@H](O)[C@H]1N=C(C)[O-]
- trans,octa-cis-decaprenylphospho-beta-D-arabinofuranose (MNXM1372587; chebi:65066), C55H90O8P, charge -1, SMILES CC(C)=CCC/C(C)=C/CC/C(C)=C\CC/C(C)=C\CC/C(C)=C\CC/C(C)=C\CC/C(C)=C\CC/C(C)=C\CC/C(C)=C\CC/C(C)=C\COP(=O)([O-])O[C@@H]1O[C@H](CO)[C@@H](O)[C@@H]1O

The same reaction in each source database:
- MetaCyc RXN-11082: (Araf)3(Galf)30-Rha-GlcNAc-P-P-C50 + 27 trans,octacis-decaprenylphospho-beta-D-arabinofuranose => (Araf)30(Galf)30-Rha-GlcNAc-P-P-C50 + 27 trans,octacis-decaprenyl phosphate + 27 H+
